# Osteoblasts
Organism: Homo sapiens
Source: Vesiclepedia, tissue

Members (29):
ACP1, ALPL, ANXA2, ATP2B1, BASP1, CACNA2D1, CALR, CANX, COL1A1, CTNNB1, CYCS, DNAJA1, EGFR, FASN, FHL2, FN1, HNRNPAB, LAMB1, LGALS1, MMP14, PDXK, PEPD, PGAM1, PPP1CC, PYGB, RAN, S100A6, SHMT2, YWHAH